KLHDC3: innate immunity interactions
Curated in InnateDB. Organism: Homo sapiens.

CUL3 interacts with KLHDC3 (physical association). anti tag coimmunoprecipitation, epithelial cell, embryonic kidney cell line, PMID 21145461